Organism: Wolinella succinogenes (strain ATCC 29543 / DSM 1740 / CCUG 13145 / JCM 31913 / LMG 7466 / NCTC 11488 / FDC 602W) (Vibrio succinogenes)

Sub-pathway: L-glutamate 5-semialdehyde from L-glutamate
Step 1 of 2: Glutamate 5-kinase, gene proB (WS0506), UniProt Q7MA27, EC 2.7.2.11
  L-glutamate + ATP = L-glutamyl 5-phosphate + ADP [RHEA:14877]
  Location: Cytoplasm
  Evidence for the pathway: by sequence model
Step 2 of 2: Gamma-glutamyl phosphate reductase, gene proA (WS1300), UniProt Q7M8Z4, EC 1.2.1.41
  L-glutamate 5-semialdehyde + phosphate + NADP(+) = L-glutamyl 5-phosphate + NADPH + H(+) [RHEA:19541]
  Location: Cytoplasm
  Evidence for the pathway: by sequence model

Pathway: L-proline biosynthesis (amino-acid biosynthesis) in Wolinella succinogenes (strain ATCC 29543 / DSM 1740 / CCUG 13145 / JCM 31913 / LMG 7466 / NCTC 11488 / FDC 602W) (Vibrio succinogenes).
